MNXR203669: reaction in the MetaNetX namespace

Reaction: UDP (MNXM1102128) + an N(4)-{alpha-Neu5Ac-(2->6)-beta-D-Gal-(1->4)-beta-D-GlcNAc-(1->2)-alpha-D-Man-(1->3)-[beta-D-Gal-(1->4)-beta-D-GlcNAc-(1->3)-beta-D-Gal-(1->4)-beta-D-GlcNAc-(1->2)-alpha-D-Man-(1->6)]-beta-D-Man-(1->4)-beta-D-GlcNAc-(1->4)-beta-D-GlcNAc}-L-asparaginyl-[protein] (MNXM1563518) = UDP-alpha-D-galactose (MNXM1104754) + an N(4)-{alpha-Neu5Ac-(2->6)-beta-D-Gal-(1->4)-beta-D-GlcNAc-(1->2)-alpha-D-Man-(1->3)-[beta-D-GlcNAc-(1->3)-beta-D-Gal-(1->4)-beta-D-GlcNAc-(1->2)-alpha-D-Man-(1->6)]-beta-D-Man-(1->4)-beta-D-GlcNAc-(1->4)-beta-D-GlcNAc}-L-asparaginyl-[protein] (MNXM1563517)
Not balanced or not checked.
Compounds:
- UDP (MNXM1102128; chebi:58223), C9H11N2O12P2, charge -3, SMILES O=C1C=CN([C@@H]2O[C@H](COP(=O)([O-])OP(=O)([O-])[O-])[C@@H](O)[C@H]2O)C(=O)N1
- an N(4)-{alpha-Neu5Ac-(2->6)-beta-D-Gal-(1->4)-beta-D-GlcNAc-(1->2)-alpha-D-Man-(1->3)-[beta-D-Gal-(1->4)-beta-D-GlcNAc-(1->3)-beta-D-Gal-(1->4)-beta-D-GlcNAc-(1->2)-alpha-D-Man-(1->6)]-beta-D-Man-(1->4)-beta-D-GlcNAc-(1->4)-beta-D-GlcNAc}-L-asparaginyl-[protein] (MNXM1563518; rheaG:20031)
- UDP-alpha-D-galactose (MNXM1104754; chebi:66914), C15H22N2O17P2, charge -2, SMILES O=C1C=CN([C@@H]2O[C@H](COP(=O)([O-])OP(=O)([O-])O[C@H]3O[C@H](CO)[C@H](O)[C@H](O)[C@H]3O)[C@@H](O)[C@H]2O)C(=O)N1
- an N(4)-{alpha-Neu5Ac-(2->6)-beta-D-Gal-(1->4)-beta-D-GlcNAc-(1->2)-alpha-D-Man-(1->3)-[beta-D-GlcNAc-(1->3)-beta-D-Gal-(1->4)-beta-D-GlcNAc-(1->2)-alpha-D-Man-(1->6)]-beta-D-Man-(1->4)-beta-D-GlcNAc-(1->4)-beta-D-GlcNAc}-L-asparaginyl-[protein] (MNXM1563517; rheaG:20025)

The same reaction in each source database:
- Rhea 82967: an N(4)-{alpha-Neu5Ac-(2->6)-beta-D-Gal-(1->4)-beta-D-GlcNAc-(1->2)-alpha-D-Man-(1->3)-[beta-D-GlcNAc-(1->3)-beta-D-Gal-(1->4)-beta-D-GlcNAc-(1->2)-alpha-D-Man-(1->6)]-beta-D-Man-(1->4)-beta-D-GlcNAc-(1->4)-beta-D-GlcNAc}-L-asparaginyl-[protein] + UDP-alpha-D-galactose = an N(4)-{alpha-Neu5Ac-(2->6)-beta-D-Gal-(1->4)-beta-D-GlcNAc-(1->2)-alpha-D-Man-(1->3)-[beta-D-Gal-(1->4)-beta-D-GlcNAc-(1->3)-beta-D-Gal-(1->4)-beta-D-GlcNAc-(1->2)-alpha-D-Man-(1->6)]-beta-D-Man-(1->4)-beta-D-GlcNAc-(1->4)-beta-D-GlcNAc}-L-asparaginyl-[protein] + UDP + H(+)
